POLDIP2: innate immunity interactions
Curated in InnateDB. Organism: Homo sapiens.

POLDIP2 interacts with ALAS1 (physical association). two hybrid, PMID 21516116; two hybrid, PMID 25416956